Organism: Xanthomonas euvesicatoria pv. vesicatoria (strain 85-10) (Xanthomonas campestris pv. vesicatoria)

Sub-pathway: L-valine from pyruvate
Step 2 of 4: Ketol-acid reductoisomerase (NADP(+)), gene ilvC (XCV3579), UniProt Q3BPK3, EC 1.1.1.86
  (2R)-2,3-dihydroxy-3-methylbutanoate + NADP(+) = (2S)-2-acetolactate + NADPH + H(+) [RHEA:22068]
  (2R,3R)-2,3-dihydroxy-3-methylpentanoate + NADP(+) = (S)-2-ethyl-2-hydroxy-3-oxobutanoate + NADPH + H(+) [RHEA:13493]
  Cofactors: Mg(2+)
  Evidence for the pathway: by sequence model
Step 3 of 4: Dihydroxy-acid dehydratase, gene ilvD (XCV0357), UniProt Q3BYS5, EC 4.2.1.9
  (2R)-2,3-dihydroxy-3-methylbutanoate => 3-methyl-2-oxobutanoate + H2O [RHEA:24809]
  (2R,3R)-2,3-dihydroxy-3-methylpentanoate => (S)-3-methyl-2-oxopentanoate + H2O [RHEA:27694]
  Cofactors: [2Fe-2S] cluster, Mg(2+)
  Evidence for the pathway: by sequence model

Pathway: L-valine biosynthesis (amino-acid biosynthesis) in Xanthomonas euvesicatoria pv. vesicatoria (strain 85-10) (Xanthomonas campestris pv. vesicatoria).
